# (GlcN)1 (Ino(acyl)-P)1 (Man)1
KEGG glycan G00146

Properties:
* Mass: 323.3 (Ino(acyl)-P)
* Composition: (GlcN)1 (Ino(acyl)-P)1 (Man)1

Pathways:
* Glycosylphosphatidylinositol (GPI)-anchor biosynthesis (map00563)
* Metabolic pathways (map01100)

Modules:
* GPI-anchor biosynthesis, core oligosaccharide (M00065)

Orthologs:
* GPI mannosyltransferase 1 subunit M [EC:2.4.1.-] (K05284)
* GPI mannosyltransferase 2 [EC:2.4.1.-] (K07542)
